Organism: Homo sapiens

Complexes listed under this subunit:
- [this subunit] x2 [PDB; PDB:4px2, PDB:4olh, PDB:4px3, PDB:4ohm, PDB:4ly9, PDB:4px5, PDB:4op2, PDB:4op3]

Subunit: GCKR